Snd1 (MGI:MGI:1929266)
GO-CAM causal activity model. Organism: Mus musculus.

Annotated activities:
- Snd1 has protein binding; input Piwil1; occurs in testis [physical interaction: PMID 20937909]
Other statements:
- Snd1 (located in cytoplasm) [direct assay: PMID 23571754]
- Snd1 (located in dense body) [direct assay: PMID 23571754]
- Snd1 (located in mitochondrion) [high throughput direct assay: PMID 18614015]
- Snd1 (located in nucleus) [direct assay: PMID 23571754]